Reaction: 3-oxooctanoyl-acp + CO2 + acyl carrier protein = Hexanoyl-[acp] + carboxyacetyl-[acyl-carrier protein]
Not balanced or not checked.

The same reaction in each source database:
- BiGG: Acyl carrier protein + CO2 CO2 + 3-oxooctanoyl-acp = H+ + Hexanoyl-ACP (n-C6:0ACP) + Malonyl-[acyl-carrier protein]
- BiGG: Acyl carrier protein + CO2 CO2 + 3-oxooctanoyl-acp = H+ + Malonyl-[acyl-carrier protein] + Hexanoyl-ACP (n-C6:0ACP)

Names: 3-oxoacyl-[acyl-carrier-protein] synthase (n-C8:0); Hexanoyl-[acyl-carrier protein]:malonyl-[acyl-carrier-protein] C-acyltransferase

Source identifiers: BiGG 3OAS80_2, BiGG MCMAT3m
MetaNetX MNXR159562
